MNXR203169: reaction in the MetaNetX namespace

Reaction: AH2 (MNXM1105763) + 7-acetyl-epi-neemfruitin B (MNXM1411697) + H2O (WATER) = (1S,3bR,4R,5aR,9aR,9bR,11aS)-1-[(4R)-5-[(2S)-3,3-dimethyloxiran-2-yl]-1,4-dihydroxybutan-2-yl]-3b,6,6,9a,11a-pentamethyl-7-oxo-1H,2H,3bH,4H,5H,5aH,6H,7H,9aH,9bH,10H,11H,11aH-cyclopenta[a]phenanthren-4-yl acetate (MNXM1411699) + acetate (MNXM26) + A (MNXM35)
Not balanced or not checked.

The same reaction in each source database:
- Rhea 80343: 7-acetyl-epi-neemfruitin B + AH2 + H2O = (1S,3bR,4R,5aR,9aR,9bR,11aS)-1-[(4R)-5-[(2S)-3,3-dimethyloxiran-2-yl]-1,4-dihydroxybutan-2-yl]-3b,6,6,9a,11a-pentamethyl-7-oxo-1H,2H,3bH,4H,5H,5aH,6H,7H,9aH,9bH,10H,11H,11aH-cyclopenta[a]phenanthren-4-yl acetate + acetate + A + H(+)
